OR10V1 (Homo sapiens): relations recorded in Comparative Toxicogenomics Database
Gene-to-gene relations here were derived automatically, often by joining two papers through a shared chemical. They need not mean that one gene acts on the other.

OR10V1 is affected by Arsenic [PMID 25304211]; CGP 52608 [PMID 28238834]; aflatoxin B1 [PMID 27153756]; benzo[a]pyrene [PMID 27901495]; copper(II) sulfate [PMID 19549813].
OR10V1 is in a complex with RORA.